# Platelet-activating factor acetylhydrolase (gene PLA2G7, UniProt Q28017, BMDBP00944)

Organism: Bos taurus
Type: enzyme
EC: 3.1.1.47
General function: Involved in 1-alkyl-2-acetylglycerophosphocholine ester
Specific function: Modulates the action of platelet-activating factor (PAF) by hydrolyzing the sn-2 ester bond to yield the biologically inactive lyso-PAF. Has a specificity for substrates with a short residue at the sn-2 position. It is inactive against long-chain phospholipids.

## Associated metabolites
Acetic acid